BTBD6: pathway-derived functional interactions
Reactome functional interaction network. Organism: Homo sapiens.

- BTBD6 is acted on by [catalysis] COPS2, COPS3, COPS4, COPS5, COPS6, COPS7A, COPS7B, COPS8, GPS1.
- BTBD6 is functionally linked, without direction, to [same complex, shared input] CAND1, CCDC22, COMMD1, NEDD8, UBE2M.
- BTBD6 is functionally linked, without direction, to [same complex] CUL3, RBX1.